Organism: Homo sapiens
Source: Almen2009, classes

Members (4):
1. CPD, CPM, FOLH1, NAALAD2

Category: 3.4.17